References for The Alpha/Beta-Arrestin (ARRB) Family (TC 8.A.136)

Carroll, S.H., E. Zhang, B.F. Wang, K.B. LeClair, A. Rahman, D.E. Cohen, J. Plutzky, P. Patwari, and R.T. Lee. (2017). Adipocyte arrestin domain-containing 3 protein (Arrdc3) regulates uncoupling protein 1 (Ucp1) expression in white adipose independently of canonical changes in β-adrenergic receptor signaling. PLoS One 12: e0173823.
Chen, W., N. Li, T. Chen, Y. Han, C. Li, Y. Wang, W. He, L. Zhang, T. Wan, and X. Cao. (2005). The lysosome-associated apoptosis-inducing protein containing the pleckstrin homology (PH) and FYVE domains (LAPF), representative of a novel family of PH and FYVE domain-containing proteins, induces caspase-independent apoptosis via the lysosomal-mitochondrial pathway. J. Biol. Chem. 280: 40985-40995.
Gupta, M.K., M.L. Mohan, and S.V. Naga Prasad. (2018). G Protein-Coupled Receptor Resensitization Paradigms. Int Rev Cell Mol Biol 339: 63-91.
Han, S.O., R.P. Kommaddi, and S.K. Shenoy. (2013). Distinct roles for β-arrestin2 and arrestin-domain-containing proteins in β2 adrenergic receptor trafficking. EMBO Rep 14: 164-171.
Jeong, H., S. Clark, A. Goehring, S. Dehghani-Ghahnaviyeh, A. Rasouli, E. Tajkhorshid, and E. Gouaux. (2022). Structures of the TMC-1 complex illuminate mechanosensory transduction. Nature 610: 796-803.
Jiang, N., J. Liu, C. Guan, C. Ma, J. An, and X. Tang. (2022). Thioredoxin-interacting protein: A new therapeutic target in bone metabolism disorders? Front Immunol 13: 955128.
Kazan, J.M., G. Desrochers, C.E. Martin, H. Jeong, D. Kharitidi, P.M. Apaja, A. Roldan, N. St Denis, A.C. Gingras, G.L. Lukacs, and A. Pause. (2021). Endofin is required for HD-PTP and ESCRT-0 interdependent endosomal sorting of ubiquitinated transmembrane cargoes. iScience 24: 103274.
Ko, M.J., T. Chiang, A.A. Mukadam, G.E. Mulia, A.M. Gutridge, A. Lin, J.A. Chester, and R.M. van Rijn. (2021). β-Arrestin-dependent ERK signaling reduces anxiety-like and conditioned fear-related behaviors in mice. Sci Signal 14:.
Lefkowitz, R.J. and E.J. Whalen. (2004). β-arrestins: traffic cops of cell signaling. Curr. Opin. Cell Biol. 16: 162-168.
Magalhaes, A.C., H. Dunn, and S.S. Ferguson. (2012). Regulation of GPCR activity, trafficking and localization by GPCR-interacting proteins. Br J Pharmacol 165: 1717-1736.
Nabhan, J.F., H. Pan, and Q. Lu. (2010). Arrestin domain-containing protein 3 recruits the NEDD4 E3 ligase to mediate ubiquitination of the beta2-adrenergic receptor. EMBO Rep 11: 605-611.
Nakayama, Y., N. Mukai, G. Kreitzer, P. Patwari, and J. Yoshioka. (2022). Interaction of ARRDC4 With GLUT1 Mediates Metabolic Stress in the Ischemic Heart. Circ Res 131: 510-527.
Park, S., Z. Ma, G. Zarkada, I. Papangeli, S. Paluri, N. Nazo, F. Rivera-Molina, D. Toomre, S. Rajagopal, and H.J. Chun. (2022). Endothelial β-arrestins regulate mechanotransduction by the type II bone morphogenetic protein receptor in primary cilia. Pulm Circ 12: e12167.
Patwari, P., V. Emilsson, E.E. Schadt, W.A. Chutkow, S. Lee, A. Marsili, Y. Zhang, R. Dobrin, D.E. Cohen, P.R. Larsen, A.M. Zavacki, L.G. Fong, S.G. Young, and R.T. Lee. (2011). The arrestin domain-containing 3 protein regulates body mass and energy expenditure. Cell Metab 14: 671-683.
Sabbir, M.G., A. Inoue, C.G. Taylor, and P. Zahradka. (2021). Loss of β-Arrestins or six Gα proteins in HEK293 cells caused Warburg effect and prevented progesterone-induced rapid proteasomal degradation of progesterone receptor membrane component 1. J Steroid Biochem Mol Biol 214: 105995.
Seet, L.F. and W. Hong. (2001). Endofin, an endosomal FYVE domain protein. J. Biol. Chem. 276: 42445-42454.
Seet, L.F., N. Liu, B.J. Hanson, and W. Hong. (2004). Endofin recruits TOM1 to endosomes. J. Biol. Chem. 279: 4670-4679.
Shi, E., X. Zhou, D. Li, Y. Zhang, J. Yuan, and J. Zou. (2019). β-Arrestin2 regulates the rapid component of delayed rectifier K+ currents and cardiac action potential of guinea pig cardiomyocytes after adrenergic stimulation. Cell Mol Biol (Noisy-le-grand) 65: 132-137.
Tan, K.W., V. Nähse, C. Campsteijn, A. Brech, K.O. Schink, and H. Stenmark. (2021). JIP4 is recruited by the phosphoinositide-binding protein Phafin2 to promote recycling tubules on macropinosomes. J Cell Sci 134:.
Waldhart, A.N., K.H. Lau, H. Dykstra, T. Avequin, and N. Wu. (2023). Optimal HSF1 activation in response to acute cold stress in BAT requires nuclear TXNIP. iScience 26: 106538.
Zhang, D.L., Y.J. Sun, M.L. Ma, Y.J. Wang, H. Lin, R.R. Li, Z.L. Liang, Y. Gao, Z. Yang, D.F. He, A. Lin, H. Mo, Y.J. Lu, M.J. Li, W. Kong, K.Y. Chung, F. Yi, J.Y. Li, Y.Y. Qin, J. Li, A.R.B. Thomsen, A.W. Kahsai, Z.J. Chen, Z.G. Xu, M. Liu, D. Li, X. Yu, and J.P. Sun. (2018). Gq activity- and β-arrestin-1 scaffolding-mediated ADGRG2/CFTR coupling are required for male fertility. Elife 7:.